Curated chemical-gene interactions, Comparative Toxicogenomics Database
Organism: Drosophila melanogaster

Effects on cell and tissue processes:
- [Atrazine results in increased positive regulation of superoxide anion generation] which results in increased abundance of the compound (PMID 31319158)
- SOD2 inhibits the reaction [[Atrazine results in increased positive regulation of superoxide anion generation] which results in increased abundance of the compound] (PMID 31319158)

Compound: 2-hydroxyethidium (MeSH C506392)
